Possible Homo sapiens genes, matched automatically to the figure's text: FUNDC1, PINK1, BNIP3L, PHB2
Possible Mus musculus genes, matched automatically to the figure's text: Fundc1, Pink1, Bnip3l, Phb2

Caption: Autophagosomes are generated as phagophores and undergo elongation before ultimately fusing with lysosomes for degradation. Along with this process, mitochondria are recognized with the help from a variety of mitophagy-related proteins. The PINK1/PARK2 pathway senses the depolarization of mitochondria. The accumulation of PINK1 and PARK2 on the mitochondrial outer membrane amplifies the mitophagy signaling by generating phosphorylated ubiquitin, which links the autophagosomal machinery, e.g., P62 and LC3 to engulf the target mitochondria. Alternatively, a variety of mitophagy receptors, including BNIP3L, BNIP3, FUNDC1, PHB2, and cardiolipin, sense distinct extra-/intracellular signaling to recruit autophagosomes by directly binding with Atg8s, like LC3, via their LC3 interacting region (LIR) motif. These pathways ensure the superfluous and/or damaged mitochondria can be eliminated by lysosomes, and thus control the mitochondrial quality.
Paper: BNIP3L/NIX-mediated mitophagy: molecular mechanisms and implications for human disease. Yue Li, et al. Cell Death Dis. 2022 Jan;13(1):14. PMC8688453, F1
Pathway figure: Mitophagy process
